# Transferred to 2.7.11.23
EC 2.7.1.141
Class: Transferases > Transferring phosphorus-containing groups > Phosphotransferases with an alcohol group as acceptor

## Comment
Transferred entry: [RNA-polymerase]-subunit kinase. Now EC 2.7.11.23, [RNA-polymerase]-subunit kinase

## History
EC 2.7.1.141 created 1992, deleted 2005
